Pathway figure: Assessing Drug-Induced Mitochondrial Toxicity in Cardiomyocytes: Implications for Preclinical Cardiac Safety Evaluation
Paper: Assessing Drug-Induced Mitochondrial Toxicity in Cardiomyocytes: Implications for Preclinical Cardiac Safety Evaluation. Xiaoli Tang, et al. Pharmaceutics. 2022 Jul;14(7):1313. PMC9319223, F2
Automatic matches of the figure's words to Homo sapiens gene names (unchecked): MPO, MT-ND2, MT-CO1, MT-CO2, MT-ND1, MT-ND3, FAS, MT-CO3, MT-CYB, MT-ND6, MT-ND4, MT-ND4L, KEL, NRF1, CAT

Caption: The basic modules of mitochondrial function and major toxicity targets in cardiomyocytes. Substrate catabolism, oxidative phosphorylation (OXPHOS), redox homeostasis, mitochondrial genome (mtDNA), mitochondrial permeability transition pore (mPTP), and mitochondrial quality control (MQC) constitute the major functional units and toxicity targets in cardiomyocytes. (A) Substrate catabolism. Fatty acids, esterificated by fatty acyl-CoA synthase enzymes, are taken up through CPT I, CPT II, and CAT, and are then oxidized into acetyl-CoA inside the mitochondrion. Pyruvate from glycolysis is also oxidized into acetyl-CoA by PDH in the mitochondrion. Acetyl-CoA then goes through TCA cycle to generate reducing equivalents (NADH and FADH2), which fuel OXPHOS to produce ATP. This bioenergetic process can be disturbed by downregulated expression or decreased activities of carriers and enzymes for the TCA cycle and fatty acids β-oxidation. (B) OXPHOS. Electrons are extracted by complex Ⅰ and II from reducing equivalents, and move through ETC complexes, pumping protons into the IMS to generate MMP. MMP in turn drives proton flow back into the mitochondrial matrix through complex V, releasing this energy to generate ATP. Mitochondrial toxicants can reduce the expression and/or activity of ETC complexes, uncouple ETC from ATP synthesis, and impair MMP. (C) Redox homeostasis. mtROS produced in physiological state can be cleared by series antioxidant enzymes, such as GSH, SOD, and CAT. Drugs with mitochondrial toxicity can overproduce mtROS by inhibiting ETC complexes (especially complex Ⅰ and III) or decreasing the levels or activity of antioxidant enzymes, or there may be a combination of both mechanisms. (D) Map of mtDNA. The mitochondrion possesses its own genome, mtDNA, within the matrix, which can be replicated, transcribed, and translated into some of the MRC complexes. mtDNA, topoisomerase II for mtDNA repair, and DNA polymerase for mtDNA replication are all reported targets for toxicants. (E) mPTP. mPTP is a channel whose components have not been fully elucidated. The normal closed state can be triggered into an open state by a series of stresses, especially Ca2+ overload and oxidative stress. mPTP opening induces cytochrome c releasing into the cytoplasm, resulting in the initiation of apoptosis. (F) MQC. Defective mitochondria can be regulated by MQC, mainly including mitochondrial biogenesis and mitophagy. Damaged mitochondria can be cleared by mitophagy though ubiquitin-dependent or -independent pathways. In cardiomyocytes, ubiquitin-dependent pathway (Pink1-Parkin-mediated mitophagy) is induced by MMP depolarization, while the ubiquitin-independent pathway can be directly induced by LIR containing mitophagy receptors located on OMM in cardiomyocytes. Energy depletion after mitophagy activates genome-encoded transcriptional elements, which directly express mitochondrial proteins or regulate mtDNA to express related proteins for the assembly of new mitochondria. Toxicants may influence mitophagy or biogenesis to disturb MQC. Abbreviations: ANT: adenine nucleotide transporter; APAF: apoptotic peptidase activating factor; BNIP3: BCL2 interacting protein 3; C: cytochrome c; CAT: catalase; CPT: carnitine palmitoyltransferase; Complex I: NADH dehydrogenase; Complex II: succinate dehydrogenase; Complex III: cytochrome c reductase; Complex IV: cytochrome c oxidase; Complex V: ATP synthase; CypD: cyclophilin D; ERR: estrogen-related receptor; ETC: electron transport chain; FAs: fatty acids; FADH2: flavin adenine dinucleotide. FUNDC1: FUN14 domain-containing protein 1; FKBP8: FK506 binding protein 8; GPxs: glutathione peroxidase; GSH: glutathione; GSSG: glutathione disulfide; IBM: inner boundary membrane; IFMs: interfibrillar mitochondria; IMM: the inner mitochondrial membrane; IMS: intermembrane space; LC3: light chain 3; LDH: lactic dehydrogenase; LIR: LC3-interacting region; MFN1/2: mitofusin 1/2; MMP: mitochondrial 6membrane potential; MPC: mitochondrial pyruvate carrier; mPTP: mitochondrial permeability transition pore; NADH: nicotinamide adenine dinucleotide; NRFs: nuclear respiratory factors; OMM: outer mitochondrial membrane; OXPHOS: oxidative phosphorylation; PCMs: primary cardiomyocyte; PDH: pyruvate dehydrogenase; PGC-1α: peroxisome proliferator-activated receptorγ (PPARγ) coactivator 1α; Q: coenzyme Q; SOD: superoxide dismutase; SOD1: Cu/ZnSOD, copper- and zinc-dependent SOD; SOD2: MnSOD, manganese-dependent SOD; SSMs: subsarcolemmal mitochondria; TCA cycle: tricarboxylic acid cycle; TPx: thioredoxin peroxidase; UCP: mitochondrial uncoupling proteins; VDAC: voltage-dependent anion channel.
